Organism: Mus musculus
Source: PhosphoSitePlus regulatory sites

Modified sites with a known effect (1):
- T654 phosphorylation: DFDVRSRtSVQTEDD | domain Vinculin | function: intracellular localization | protein binding: CDH1 (disrupted) | PMID 25970250

Protein: Ctnna1 (catenin alpha 1)
Protein type: Actin-binding; Motility/polarity/chemotaxis
UniProt: P26231
